Organism: Mus musculus

Receptors in cell-cell communication lists:
Fgfrl1 (Fibroblast growth factor receptor-like 1): listed by LIANA mouse consensus

Ligand: Nr0b2
Protein name: Nuclear receptor subfamily 0 group B member 2